MNXR176386: RXN-12383.c

Reaction: 2 DIACYLGLYCEROL (MNXM1108365) = CPD-409 (MNXM507034) + Triacylglycerols (MNXM722171)
Not balanced or not checked.
Compounds:
- DIACYLGLYCEROL (MNXM1108365; seedM:cpd26855), C5H6O5*2, charge 0, SMILES [*]C(=O)OCC(CO)OC([*])=O
- CPD-409 (MNXM507034; seedM:cpd24466), C4H7O4*, charge 0, SMILES [*]C(=O)OC(CO)CO
- Triacylglycerols (MNXM722171; seedM:cpd28278), C6H5O6*3, charge 0, SMILES [*]C(=O)OCC(COC([*])=O)OC([*])=O
EC numbers: 2.3.1.-

The same reaction in each source database:
- ModelSEED rxn22841 (RXN-12383.c): 2 DIACYLGLYCEROL = CPD-409 + Triacylglycerols
- ModelSEED rxn22842 (RXN-12383.v): 2 DIACYLGLYCEROL = CPD-409 + Triacylglycerols
